A mathematical model (cellular organisms)

Compartments: compartment (size 1) GO:0005623

Species
- R1: initial 0.01; CHEBI:33699; KEGG C00046
- P1: initial 0.1; CHEBI:36080; KEGG C00017
- P1_prime: initial 0.1; CHEBI:36080; KEGG C00017
- R2: initial 0.1; CHEBI:33699; KEGG C00046
- P2: initial 1; CHEBI:36080; KEGG C00017
- P2_prime: initial 1; CHEBI:36080; KEGG C00017
- P3_prime: initial 0.1; CHEBI:36080; KEGG C00017

Reactions
1. React1: (nothing) => R1
   rate = i1
   GO:0009299
2. React2: R1 => (nothing)
   rate = d_R1 * R1
   GO:0006402
3. React3: (nothing) => P1
   modifier: R1 (raises the rate)
   rate = sP1R1 * R1
   GO:0006412
4. React4: P1 => (nothing)
   rate = d_P1 * P1
   GO:0030163
5. React5: (nothing) => P1_prime
   modifier: P1 (raises the rate)
   rate = sP1_prime_P1 * P1
   GO:0006464
6. React6: (nothing) => P1_prime
   modifier: P2_prime (lowers the rate)
   rate = s1 / (1 + P2_prime^n)
7. React7: (nothing) => P1_prime
   modifier: P3_prime
   rate = s3 / (1 + P3_prime^n)
8. React8: P1_prime => (nothing)
   rate = d_P1_prime * P1_prime
   GO:0030163
9. React9: (nothing) => R2
   rate = i2
   GO:0009299
10. React10: R2 => (nothing)
   rate = d_R2 * R2
   GO:0006402
11. React11: (nothing) => P2
   modifier: R2 (raises the rate)
   rate = sP2R2 * R2
   GO:0006412
12. React12: P2 => (nothing)
   rate = d_P2 * P2
   GO:0030163
13. React13: (nothing) => P2_prime
   modifier: P2 (raises the rate)
   rate = sP2_prime_P2 * P2
   GO:0006464
14. React14: (nothing) => P2_prime
   modifier: P1_prime
   rate = s2 / (1 + P1_prime^n)
15. React15: P2_prime => (nothing)
   rate = d_P2_prime * P2_prime
   GO:0030163
16. React16: (nothing) => P3_prime
   modifier: P2_prime (raises the rate)
   rate = sP3_prime_P2_prime * P2_prime^n / (1 + P2_prime^n)
17. React17: P3_prime => (nothing)
   rate = d_P3_prime * P3_prime
   GO:0030163

Rules and equations
- i2 = {1 if time >= 50 and time <= 100; otherwise 0}

Parameters
i1 = 0; d_R1 = 0.23521; sP1R1 = 0.47305; d_P1 = 0.22367; sP1_prime_P1 = 0.28687; s1 = 0.4; n = 9; s3 = 0.2; d_P1_prime = 0.37048; d_R2 = 0.23521; sP2R2 = 0.47305; d_P2 = 0.22367
sP2_prime_P2 = 0.28687; s2 = 0.3; d_P2_prime = 0.37048; sP3_prime_P2_prime = 0.5; d_P3_prime = 0.37048

This is Kim2007_CellularMemory_AsymmetricModel (BioModels BIOMD0000000179).

Organism: cellular organisms
Publication: PMID 17892872
Annotated as: GO:0051270

This model is from the article:
Interlinked mutual inhibitory positive feedbacks induce robust cellular memory effects.
Kim TH, Jung SH, Cho KH FEBS Lett.2007 Oct; 581(25) 17892872,
Abstract:
Mutual inhibitory positive feedback (MIPF), or double-negative feedback, is a key regulatory motif of cellular memory with the capability of maintaining switched states for transient stimuli. Such MIPFs are found in various biological systems where they are interlinked in many cases despite a single MIPF can still realize such a memory effect. An intriguing question then arises about the advantage of interlinking MIPFs instead of exploiting an isolated single MIPF to realize the memory effect. We have investigated the advantages of interlinked MIPF systems through mathematical modeling and computer simulations. Our results revealed that interlinking MIPFs expands the parameter range of achieving the memory effect, or the memory region, thereby making the system more robust to parameter perturbations. Moreover, the minimal duration and amplitude of an external stimulus required for off-to-on state transition are increased and, as a result, external noises can more effectively be filtered out. Hence, interlinked MIPF systems can realize more robust cellular memories with respect to both parameter perturbations and external noises. Our study suggests that interlinked MIPF systems might be an evolutionary consequence acquired for a more reliable memory effect by enhancing robustness against noisy cellular environments.
Note: The model reproduces the simulation result for an asymmetric model as depicted in Fig 3G of the paper. Model successfully tested on MathSBML